Pathway: isopentenyl diphosphate biosynthesis via DXP pathway
Organism: Mycobacterium leprae (strain TN)

Class: Isoprenoid biosynthesis

Sub-pathway: isopentenyl diphosphate from 1-deoxy-D-xylulose 5-phosphate
Step 1 of 6: 1-deoxy-D-xylulose 5-phosphate reductoisomerase, gene dxr (ML1583), UniProt Q9CBU3, EC 1.1.1.267
  1-deoxy-D-xylulose 5-phosphate + NADPH + H(+) => 2-C-methyl-D-erythritol 4-phosphate + NADP(+) [RHEA:13717]
  Cofactors: Mg(2+), Mn(2+)
  Function: Catalyzes the NADPH-dependent rearrangement and reduction of 1-deoxy-D-xylulose-5-phosphate (DXP) to 2-C-methyl-D-erythritol 4-phosphate (MEP).
  Evidence for the pathway: by sequence model
Step 2 of 6: 2-C-methyl-D-erythritol 4-phosphate cytidylyltransferase, gene ispD (ML0321), UniProt Q9CCW6, EC 2.7.7.60
  2-C-methyl-D-erythritol 4-phosphate + CTP + H(+) = 4-CDP-2-C-methyl-D-erythritol + diphosphate [RHEA:13429]
  Function: Catalyzes the formation of 4-diphosphocytidyl-2-C-methyl-D-erythritol from CTP and 2-C-methyl-D-erythritol 4-phosphate (MEP).
  Evidence for the pathway: by sequence model
Step 3 of 6: 4-diphosphocytidyl-2-C-methyl-D-erythritol kinase, gene ispE (ML0242), UniProt Q9CD51, EC 2.7.1.148
  4-CDP-2-C-methyl-D-erythritol + ATP = 4-CDP-2-C-methyl-D-erythritol 2-phosphate + ADP + H(+) [RHEA:18437]
  Function: Catalyzes the phosphorylation of the position 2 hydroxy group of 4-diphosphocytidyl-2C-methyl-D-erythritol.
  Evidence for the pathway: by sequence model
Step 4 of 6: 2-C-methyl-D-erythritol 2,4-cyclodiphosphate synthase, gene ispF (ML0322), UniProt Q9CCW5, EC 4.6.1.12
  4-CDP-2-C-methyl-D-erythritol 2-phosphate = 2-C-methyl-D-erythritol 2,4-cyclic diphosphate + CMP [RHEA:23864]
  Cofactors: a divalent metal cation
  Function: Involved in the biosynthesis of isopentenyl diphosphate (IPP) and dimethylallyl diphosphate (DMAPP), two major building blocks of isoprenoid compounds. Catalyzes the conversion of 4-diphosphocytidyl-2-C-methyl-D-erythritol 2-phosphate (CDP-ME2P) to 2-C-methyl-D-erythritol 2,4-cyclodiphosphate (ME-CPP) with a corresponding release of cytidine 5-monophosphate (CMP).
  Evidence for the pathway: by sequence model
Step 5 of 6: 4-hydroxy-3-methylbut-2-en-1-yl diphosphate synthase (flavodoxin), gene ispG (ML1581), UniProt Q9CBU5, EC 1.17.7.3
  (2E)-4-hydroxy-3-methylbut-2-enyl diphosphate + oxidized [flavodoxin] + H2O + 2 H(+) = 2-C-methyl-D-erythritol 2,4-cyclic diphosphate + reduced [flavodoxin] [RHEA:43604]
  Cofactors: [4Fe-4S] cluster
  Function: Converts 2C-methyl-D-erythritol 2,4-cyclodiphosphate (ME-2,4cPP) into 1-hydroxy-2-methyl-2-(E)-butenyl 4-diphosphate.
  Evidence for the pathway: by sequence model
Step 6 of 6: 4-hydroxy-3-methylbut-2-enyl diphosphate reductase, gene ispH (ML1938), UniProt Q9X781, EC 1.17.7.4
  isopentenyl diphosphate + 2 oxidized [2Fe-2S]-[ferredoxin] + H2O = (2E)-4-hydroxy-3-methylbut-2-enyl diphosphate + 2 reduced [2Fe-2S]-[ferredoxin] + 2 H(+) [RHEA:24488]
  dimethylallyl diphosphate + 2 oxidized [2Fe-2S]-[ferredoxin] + H2O = (2E)-4-hydroxy-3-methylbut-2-enyl diphosphate + 2 reduced [2Fe-2S]-[ferredoxin] + 2 H(+) [RHEA:24825]
  Cofactors: [4Fe-4S] cluster
  Function: Catalyzes the conversion of 1-hydroxy-2-methyl-2-(E)-butenyl 4-diphosphate (HMBPP) into a mixture of isopentenyl diphosphate (IPP) and dimethylallyl diphosphate (DMAPP). Acts in the terminal step of the DOXP/MEP pathway for isoprenoid precursor biosynthesis.
  Evidence for the pathway: by sequence model
